Reaction: [(1->4)-alpha-D-galacturonosyl](n) + H2O = [(1->4)-alpha-D-galacturonosyl](n-1) + alpha-D-galacturonate
Not balanced or not checked.
Compounds:
- [(1->4)-alpha-D-galacturonosyl](n) (MNXM1088916; rheaP:14570)
- H2O (WATER; mnx:WATER), H2O, charge 0, SMILES [H]O[H]
- [(1->4)-alpha-D-galacturonosyl](n-1) (MNXM1088918; rheaP:14572)
- alpha-D-galacturonate (MNXM1106180; chebi:58658), C6H9O7, charge -1, SMILES O=C([O-])[C@H]1O[C@H](O)[C@H](O)[C@@H](O)[C@H]1O

The same reaction in each source database:
- Rhea: [(1->4)-alpha-D-galacturonosyl](n) + H2O = alpha-D-galacturonate + [(1->4)-alpha-D-galacturonosyl](n-1)

Names: galacturonan 1,4-alpha-galacturonidase
EC numbers: 3.2.1.67 (galacturonan 1,4-alpha-galacturonidase)
Source identifiers: Rhea 14117
MetaNetX MNXR165648
